Drug: Ginger (JP19)
KEGG drug D06744
Also called: Powdered ginger (JP19); Ginger extract (Non-JPS)

Properties:
* Source: Zingiber officinale
* Component: Zingiberene, beta-Bisabolene, DL-alpha-Terpineol, Nerol, Borneol, Sabinene, Comphene, 1,8-Cineole, beta-Phellandrene, Myrcene, [6]-Gingerol, [8]-Gingerol, [10]-Gingerol, Dehydrogingerone, Hexahydrocurcumin, Desmethylhexahydrocurcumin, gamma-Bisabolene, alpha-Bisabolene, alpha-Curcumene, beta-Curcumene, Zerumbone, Geranial, Linalool, Methylheptenone, Nonylaldehyde, d-Borneol, Farnesene, Dihydrogingerol, Shogaol

Efficacy:
* Flavor, Stomachic

Classification:
* Therapeutic category of drugs in Japan > 5  Crude drugs and Chinese medicine formulations > 51  Crude drugs > 510  Crude drugs > 5100  Crude drugs
* Classification of Japanese OTC drugs > Agents for digestive organs > 11 Stomachics
* Risk category of Japanese OTC drugs > Third-class OTC drugs > Crude drugs > Ginger
* Traditional Chinese Medicine in Japan > Crude drugs > Diaphoretic drugs > Diaphoretic drugs pungent in flavor and warm in property
* Traditional Chinese Medicine in Japan > Crude drugs > Stomachic and antidiarrheal drugs > Stomachic and antidiarrheal drugs
* Crude drugs > Monocot plants > Zingiberaceae (ginger family)
* Drugs listed in the Japanese Pharmacopoeia > Crude drugs
* Drugs listed in the Japanese Pharmacopoeia > Crude drugs (non-JPS)

Comment:
* Zingiberaceae (ginger family) Zingiber officinale rhizome
* Major component: Gingerol
* Therapeutic category: 5100
* Product: D06744<JP>
* Product (mixture): D08708<JP>

Cross-references:
* PubChem: 47208395
